Resveratrol (part 3 of 12)
Rattus norvegicus, Comparative Toxicogenomics Database, MeSH D000077185

- Resveratrol inhibits the reaction [beta-Naphthoflavone results in increased activity of CYP1A1 protein] (PMID 12628514)
- Resveratrol inhibits the reaction [lead nitrate results in increased expression of CYP1A1 mRNA] (PMID 23391631)
- Resveratrol inhibits the reaction [Sunitinib results in increased expression of CYP1A1 mRNA] (PMID 24247421)
- Resveratrol inhibits the reaction [Tetrachlorodibenzodioxin results in decreased expression of CYP1A1 mRNA] (PMID 24136580)
- Resveratrol inhibits the reaction [Tetrachlorodibenzodioxin results in increased expression of CYP1A1 mRNA] (PMID 24136580)
- [Resveratrol co-treated with Streptozocin] results in decreased expression of CYP1A2 mRNA (PMID 25905778)
- [Resveratrol co-treated with Streptozocin] results in increased expression of CYP26A1 mRNA (PMID 25905778)
- [Resveratrol co-treated with Streptozocin] results in increased expression of CYP26B1 mRNA (PMID 25905778)
- [Resveratrol co-treated with Streptozocin] results in increased expression of CYP2B1 mRNA (PMID 25905778)
- [Resveratrol co-treated with Streptozocin] results in decreased expression of CYP2C1 mRNA (PMID 25905778)
- [Resveratrol co-treated with Streptozocin] results in decreased expression of CYP4A1 mRNA (PMID 25905778)
- Resveratrol inhibits the reaction [1-Naphthylisothiocyanate results in decreased expression of CYP7A1 mRNA] (PMID 25418378)
- Resveratrol inhibits the reaction [1-Naphthylisothiocyanate results in decreased expression of CYP7A1 protein] (PMID 25418378)
- [Resveratrol co-treated with Streptozocin] results in decreased expression of CYP8B1 mRNA (PMID 25905778)
- Streptozocin inhibits the reaction [Resveratrol results in increased expression of CYP8B1 mRNA] (PMID 25905778)
- [Resveratrol co-treated with Streptozocin] results in increased expression of CYYR1 mRNA (PMID 25905778)
- 2-(4-morpholinyl)-8-phenyl-4H-1-benzopyran-4-one inhibits the reaction [Resveratrol inhibits the reaction [Cadmium Chloride results in increased expression of DDIT3 protein]] (PMID 31433112)
- 6-chloro-2,3,4,9-tetrahydro-1H-carbazole-1-carboxamide inhibits the reaction [Resveratrol inhibits the reaction [Cadmium Chloride results in increased expression of DDIT3 protein]] (PMID 31433112)
- 6-chloro-2,3,4,9-tetrahydro-1H-carbazole-1-carboxamide inhibits the reaction [Resveratrol results in decreased expression of DDIT3 protein] (PMID 31433112)
- dorsomorphin inhibits the reaction [Resveratrol inhibits the reaction [Cadmium Chloride results in increased expression of DDIT3 protein]] (PMID 31433112)
- Resveratrol inhibits the reaction [Cadmium Chloride results in increased expression of DDIT3 protein] (PMID 31433112)
- Resveratrol inhibits the reaction [Dietary Fats results in increased expression of DDIT3 protein] (PMID 26055348)
- Resveratrol inhibits the reaction [Oxidopamine results in increased expression of DDIT3 protein] (PMID 34302886)
- Resveratrol inhibits the reaction [Rotenone results in increased expression of DDIT3 mRNA] (PMID 27016191)
- [Resveratrol co-treated with Streptozocin] results in increased expression of DDIT4 mRNA (PMID 25905778)
- Resveratrol inhibits the reaction [Carbon Tetrachloride affects the expression of DES protein] (PMID 23262250)
- [Resveratrol co-treated with Streptozocin] results in decreased expression of DHRS7 mRNA (PMID 25905778)
- [Resveratrol co-treated with Streptozocin] results in decreased expression of DIO1 mRNA (PMID 25905778)
- Resveratrol inhibits the reaction [Morphine results in increased expression of [GRIN1 protein binds to GRIN2B protein binds to DLG4 protein]] (PMID 22713680)
- Resveratrol inhibits the reaction [Oxidopamine results in decreased expression of DLG4 protein] (PMID 34302886)
- [Resveratrol co-treated with Streptozocin] results in increased expression of DMBT1 mRNA (PMID 25905778)
- Resveratrol inhibits the reaction [Rotenone results in decreased expression of DNM1L mRNA] (PMID 26770656)
- Resveratrol inhibits the reaction [Rotenone results in decreased expression of DNM1L protein] (PMID 26770656)
- Resveratrol inhibits the reaction [bisphenol A results in increased expression of DPP4 protein] (PMID 37570835)
- Resveratrol inhibits the reaction [Fructose results in increased expression of EDN1 protein] (PMID 25108154)
- Resveratrol inhibits the reaction [Glucose results in increased expression of EDN1 protein] (PMID 26891083)
- SIRT1 protein affects the reaction [Resveratrol inhibits the reaction [Glucose results in increased expression of EDN1 protein]] (PMID 26891083)
- Resveratrol inhibits the reaction [Smoke results in increased expression of EDNRA protein] (PMID 36183783)
- Resveratrol inhibits the reaction [Tobacco Smoke Pollution results in increased expression of EDNRA protein] (PMID 36183783)
- Resveratrol inhibits the reaction [Smoke results in increased expression of EDNRB protein] (PMID 36183783)
- Resveratrol inhibits the reaction [Tobacco Smoke Pollution results in increased expression of EDNRB protein] (PMID 36183783)
- Resveratrol results in increased phosphorylation of and results in decreased activity of EEF2 protein (PMID 25394677)
- Resveratrol inhibits the reaction [EGF protein results in increased expression of MUC5AC mRNA] (PMID 22213337)
- Resveratrol inhibits the reaction [EGF protein results in increased expression of MUC5AC protein] (PMID 22213337)
- Resveratrol inhibits the reaction [EGF protein results in increased phosphorylation of and results in increased localization of GAB1 protein] (PMID 15849355)
- Resveratrol inhibits the reaction [EGF protein results in increased phosphorylation of MAPK1 protein] (PMID 16626303)
- Resveratrol inhibits the reaction [EGF protein results in increased phosphorylation of MAPK3 protein] (PMID 16626303)
- [Resveratrol co-treated with Dietary Fats] results in decreased phosphorylation of EIF2AK3 protein (PMID 26055348)
- [Sirolimus co-treated with Resveratrol] results in decreased phosphorylation of EIF4B protein (PMID 24304514)
- Resveratrol inhibits the reaction [Glucose results in increased phosphorylation of EIF4EBP1 protein] (PMID 20332614)
- [Resveratrol co-treated with Streptozocin] results in decreased expression of ENPEP mRNA (PMID 25905778)
- [Resveratrol co-treated with Streptozocin] results in decreased expression of ENPP2 mRNA (PMID 25905778)
- Resveratrol inhibits the reaction [Phenylephrine promotes the reaction [EP300 protein binds to NPPA promoter]] (PMID 23297412)
- Resveratrol inhibits the reaction [Phenylephrine results in increased expression of EP300 protein] (PMID 23297412)
- [Resveratrol co-treated with Streptozocin] results in increased expression of EPCAM mRNA (PMID 25905778)
- [4,4',4''-(4-propyl-((1)H)-pyrazole-1,3,5-triyl) tris-phenol binds to and results in increased activity of ESR1 protein] inhibits the reaction [Resveratrol results in decreased expression of PRL protein] (PMID 22104698)
- [4,4',4''-(4-propyl-((1)H)-pyrazole-1,3,5-triyl) tris-phenol binds to and results in increased activity of ESR1 protein] which results in decreased susceptibility to Resveratrol (PMID 22104698)
- ESR1 protein affects the susceptibility to Resveratrol (PMID 19400946)
- ESR1 protein promotes the reaction [[Resveratrol results in increased localization of SLC2A4 protein] which results in increased uptake of Glucose] (PMID 18426865)
- ESR1 protein promotes the reaction [Resveratrol results in increased phosphorylation of INSR protein] (PMID 18426865)
- Resveratrol affects the reaction [Oxygen deficiency affects the expression of ESR1 mRNA] (PMID 24333797)
- Resveratrol affects the reaction [Oxygen deficiency affects the expression of ESR1 protein] (PMID 24333797)
- Resveratrol inhibits the reaction [Oxygen deficiency results in decreased expression of ESR1 mRNA] (PMID 24333797)
- Resveratrol results in increased phosphorylation of and results in increased activity of ESR1 protein (PMID 18426865)
- [2,3-bis(4-hydroxyphenyl)-propionitrile binds to and results in increased activity of ESR2 protein] inhibits the reaction [Resveratrol results in decreased expression of PRL protein] (PMID 22104698)
- Resveratrol affects the reaction [Oxygen deficiency affects the expression of ESR2 mRNA] (PMID 24333797)
- Resveratrol affects the reaction [Oxygen deficiency affects the expression of ESR2 protein] (PMID 24333797)
- Resveratrol binds to and results in increased activity of ESR2 protein (PMID 11014220)
- Resveratrol inhibits the reaction [Oxygen deficiency results in decreased expression of ESR2 mRNA] (PMID 24333797)
- Resveratrol inhibits the reaction [Oxygen deficiency results in decreased expression of ESR2 protein] (PMID 24333797)
- Resveratrol inhibits the reaction [[Sucrose co-treated with Dietary Fats] results in decreased expression of FAS mRNA] (PMID 23127599)
- Resveratrol inhibits the reaction [[Sucrose co-treated with Dietary Fats] results in decreased expression of FAS protein] (PMID 23127599)
- dorsomorphin inhibits the reaction [Resveratrol metabolite inhibits the reaction [T0901317 results in increased expression of FASN mRNA]] (PMID 24633463)
- [Fenofibrate co-treated with Resveratrol] inhibits the reaction [Fructose results in increased expression of FASN mRNA] (PMID 26973390)
- Resveratrol inhibits the reaction [Fructose results in increased expression of FASN mRNA] (PMID 26973390)
- Resveratrol inhibits the reaction [High Fructose Corn Syrup results in increased expression of FASN mRNA] (PMID 25238689)
- Resveratrol inhibits the reaction [INS1 protein results in increased expression of FASN mRNA] (PMID 16626303)
- Resveratrol metabolite inhibits the reaction [T0901317 results in increased expression of FASN mRNA] (PMID 24633463)
- Resveratrol inhibits the reaction [Monocrotaline results in decreased expression of FBXO32 mRNA] (PMID 22146233)
- [Resveratrol results in increased localization of and results in increased activity of FOXO1 protein] which results in increased expression of FBXO32 mRNA (PMID 18077353)
- [Resveratrol co-treated with Streptozocin] results in increased expression of FCER1G mRNA (PMID 25905778)
- [Resveratrol co-treated with Streptozocin] results in increased expression of FCNA mRNA (PMID 25905778)
- Resveratrol inhibits the reaction [Rotenone results in decreased expression of FIS1 mRNA] (PMID 26770656)
- Resveratrol inhibits the reaction [Rotenone results in decreased expression of FIS1 protein] (PMID 26770656)
- [Resveratrol co-treated with Streptozocin] results in decreased expression of FITM2 mRNA (PMID 25905778)
- Resveratrol inhibits the reaction [Estradiol results in decreased expression of FMO1] (PMID 24894866)
- Resveratrol inhibits the reaction [Estradiol results in decreased expression of FMO1 mRNA] (PMID 24894866)
- [Resveratrol co-treated with Streptozocin] results in decreased expression of FMO4 mRNA (PMID 25905778)
- Resveratrol inhibits the reaction [Glucose results in increased expression of FN1 protein] (PMID 22245600, 26891083)
- Resveratrol inhibits the reaction [Streptozocin results in increased expression of FN1 protein] (PMID 21300041, 22733486, 24413998)
- SIRT1 protein affects the reaction [Resveratrol inhibits the reaction [Glucose results in increased expression of FN1 protein]] (PMID 26891083)
- bafilomycin A1 inhibits the reaction [Resveratrol inhibits the reaction [Hydrogen Peroxide results in increased acetylation of FOXO1 protein]] (PMID 24889822)
- FOXO1 protein affects the reaction [Resveratrol results in increased expression of G6PC1 mRNA] (PMID 15788402)
- FOXO1 protein affects the reaction [Resveratrol results in increased expression of IGFBP1 mRNA] (PMID 15788402)
- FOXO1 protein promotes the reaction [Resveratrol inhibits the reaction [HNF4A protein binds to GCK promoter]] (PMID 19740748)
- FOXO1 protein promotes the reaction [Resveratrol results in decreased activity of GCK protein] (PMID 19740748)
- FOXO1 protein promotes the reaction [Resveratrol results in decreased expression of GCK mRNA] (PMID 19740748)
- FOXO1 protein results in increased susceptibility to Resveratrol (PMID 24413998)
- Resveratrol inhibits the reaction [Diazinon results in increased expression of FOXO1 mRNA] (PMID 35403302)
- Resveratrol inhibits the reaction [Glucose results in increased phosphorylation of and results in decreased activity of FOXO1 protein] (PMID 24413998)
- Resveratrol inhibits the reaction [Hydrogen Peroxide results in increased acetylation of FOXO1 protein] (PMID 24889822)
- Resveratrol inhibits the reaction [Palmitic Acid results in increased localization of FOXO1 protein] (PMID 22968147)
- Resveratrol inhibits the reaction [Streptozocin results in decreased expression of FOXO1 mRNA] (PMID 22733486)
- Resveratrol inhibits the reaction [Streptozocin results in increased phosphorylation of and results in decreased activity of FOXO1 protein] (PMID 22733486)
- Resveratrol promotes the reaction [FOXO1 protein binds to GCK promoter] (PMID 19740748)
- Resveratrol promotes the reaction [FOXO1 protein binds to HNF4A protein] (PMID 19740748)
- [Resveratrol promotes the reaction [FOXO1 protein binds to HNF4A protein]] which results in decreased expression of GCK mRNA (PMID 19740748)
- Resveratrol promotes the reaction [FOXO1 protein binds to RAB7A promoter] (PMID 24889822)
- Resveratrol promotes the reaction [FOXO1 protein results in increased abundance of Glucose] (PMID 15788402)
- [Resveratrol results in increased activity of SIRT1 protein] which results in increased acetylation of and results in decreased degradation of FOXO1 protein (PMID 18077353)
- Resveratrol results in increased localization of and results in increased activity of FOXO1 protein (PMID 18077353)
- SIRT1 protein promotes the reaction [Resveratrol inhibits the reaction [Hydrogen Peroxide results in increased acetylation of FOXO1 protein]] (PMID 24889822)
- SIRT1 protein promotes the reaction [Resveratrol promotes the reaction [FOXO1 protein binds to RAB7A promoter]] (PMID 24889822)
- sirtinol inhibits the reaction [Resveratrol inhibits the reaction [Hydrogen Peroxide results in increased acetylation of FOXO1 protein]] (PMID 24889822)
- 2-(4-morpholinyl)-8-phenyl-4H-1-benzopyran-4-one inhibits the reaction [Resveratrol inhibits the reaction [Glucose results in decreased phosphorylation of and affects the localization of FOXO3 protein]] (PMID 25471227)
- Resveratrol inhibits the reaction [chromium hexavalent ion results in increased acetylation of FOXO3 protein] (PMID 35024197)
- Resveratrol inhibits the reaction [Glucose results in decreased phosphorylation of and affects the localization of FOXO3 protein] (PMID 25471227)
- Resveratrol inhibits the reaction [Streptozocin results in increased expression of FOXO3 protein] (PMID 23792339)
- [Streptozocin co-treated with Resveratrol co-treated with Ramipril] results in increased phosphorylation of FOXO3 protein (PMID 31062909)
- [Streptozocin co-treated with Resveratrol] results in increased phosphorylation of FOXO3 protein (PMID 31062909)
- [Resveratrol co-treated with Streptozocin] results in increased expression of FOXO3A mRNA (PMID 26071184)
- Resveratrol inhibits the reaction [bisphenol A analog results in increased expression of FSHB protein] (PMID 33582552)
- Resveratrol inhibits the reaction [Cadmium Chloride results in decreased expression of FSHB protein] (PMID 24492640)
- Resveratrol inhibits the reaction [Cisplatin results in increased expression of FSHB protein] (PMID 33587916)
- [Resveratrol co-treated with Streptozocin] results in increased expression of FXYD2 mRNA (PMID 25905778)
- Resveratrol inhibits the reaction [bisphenol A results in increased expression of G6PC1 protein] (PMID 37570835)
- Resveratrol inhibits the reaction [[Streptozocin co-treated with Niacinamide] affects the activity of G6PD protein] (PMID 19059388)
- [Resveratrol co-treated with Streptozocin] results in increased expression of GADD45B mRNA (PMID 25905778)
- Fulvestrant inhibits the reaction [Resveratrol results in increased expression of GCH1 protein] (PMID 17666920)
- Resveratrol affects the reaction [HNF4A protein binds to GCK promoter] (PMID 19740748)
- Resveratrol inhibits the reaction [bisphenol A results in decreased expression of GCK mRNA] (PMID 37570835)
- Resveratrol inhibits the reaction [INS1 protein results in increased expression of GCK mRNA] (PMID 16626303)
- Resveratrol inhibits the reaction [[Streptozocin co-treated with Niacinamide] results in decreased expression of GCLC mRNA] (PMID 21439372)
- Resveratrol inhibits the reaction [[Streptozocin co-treated with Niacinamide] results in decreased expression of GCLC protein] (PMID 21439372)
- [Ethanol co-treated with Resveratrol] results in increased expression of GDNF mRNA (PMID 23770283)
- Resveratrol promotes the reaction [Ethanol results in increased expression of GDNF protein] (PMID 23770283)
- Resveratrol inhibits the reaction [Ethanol results in increased expression of GFAP protein] (PMID 17888892)
- Resveratrol inhibits the reaction [Oxidopamine results in increased expression of GFAP protein] (PMID 34302886)
- Resveratrol inhibits the reaction [[Oxygen deficiency co-treated with Blood Glucose deficiency] results in increased expression of GFAP protein] (PMID 25727173)
- [Resveratrol co-treated with Streptozocin] results in increased expression of GGT1 mRNA (PMID 25905778)
- Resveratrol inhibits the reaction [GHRH protein results in increased secretion of GH1 protein] (PMID 23292070)
- SIRT1 mutant form affects the reaction [Resveratrol results in decreased expression of GH1 mRNA] (PMID 23292070)
- SIRT1 mutant form inhibits the reaction [Resveratrol results in decreased secretion of GH1 protein] (PMID 23292070)
- sirtinol inhibits the reaction [Resveratrol results in decreased secretion of GH1 protein] (PMID 23292070)
- [Resveratrol co-treated with Streptozocin] results in decreased expression of GHR mRNA (PMID 25905778)
- Chloroquine inhibits the reaction [Resveratrol inhibits the reaction [Glucose results in increased expression of GJA1 protein]] (PMID 28713934)
- Resveratrol affects the phosphorylation of and affects the localization of GJA1 protein (PMID 17520802)
- Resveratrol inhibits the reaction [1-palmitoyl-2-(5-oxovaleroyl)-sn-glycero-3-phosphorylcholine results in increased phosphorylation of GJA1 protein] (PMID 24079413)
- Resveratrol inhibits the reaction [Glucose results in increased expression of GJA1 protein] (PMID 28713934)
- Resveratrol inhibits the reaction [Hydrogen Peroxide results in increased phosphorylation of GJA1 protein] (PMID 19720069)
- Resveratrol inhibits the reaction [Tetradecanoylphorbol Acetate results in increased phosphorylation of GJA1 protein] (PMID 10973802)
- Resveratrol inhibits the reaction [Glucose results in increased expression of GLB1 protein] (PMID 22561310)
- Resveratrol inhibits the reaction [sodium arsenite results in increased activity of GLB1 protein] (PMID 23104429)
- SIRT1 protein promotes the reaction [Resveratrol inhibits the reaction [Glucose results in increased expression of GLB1 protein]] (PMID 22561310)
- cyclopamine inhibits the reaction [Resveratrol results in increased expression of GLI1 protein] (PMID 24464877)
- Resveratrol results in increased expression of and affects the localization of GLI1 protein (PMID 24464877)
- Resveratrol inhibits the reaction [[Streptozocin co-treated with Niacinamide] results in decreased activity of GLO1 protein] (PMID 21439372)
- [Resveratrol co-treated with Streptozocin] results in increased expression of GLUL mRNA (PMID 25905778)
- Resveratrol inhibits the reaction [Ammonia results in decreased activity of GLUL protein] (PMID 26318273)
- Resveratrol inhibits the reaction [Glucose results in decreased expression of and results in decreased activity of GLUL protein] (PMID 26677078)
- Resveratrol inhibits the reaction [Glucose results in decreased expression of GLUL mRNA] (PMID 26677078)
- Resveratrol inhibits the reaction [Streptozocin results in decreased expression of GLUL mRNA] (PMID 26677078)
- Resveratrol inhibits the reaction [Streptozocin results in decreased expression of GLUL protein] (PMID 26677078)
- zinc protoporphyrin inhibits the reaction [Resveratrol inhibits the reaction [Ammonia results in decreased activity of GLUL protein]] (PMID 26318273)
- zinc protoporphyrin inhibits the reaction [Resveratrol results in increased activity of GLUL protein] (PMID 26318273)
- [Resveratrol co-treated with Streptozocin] results in decreased expression of GOT1 mRNA (PMID 25905778)
- [Resveratrol co-treated with Streptozocin] results in decreased expression of GPD1 mRNA (PMID 25905778)
- [raspberry ketone co-treated with Resveratrol] inhibits the reaction [Carbon Tetrachloride results in increased expression of GPT protein] (PMID 37009719)
- Resveratrol analog inhibits the reaction [bisphenol A results in increased activity of GPT protein] (PMID 34067838)
- [Resveratrol co-treated with Niacinamide] inhibits the reaction [[Aflatoxin B1 co-treated with Ethanol] results in increased expression of GPT protein] (PMID 32894639)
- Resveratrol inhibits the reaction [[2-cyano-N-((ethylamino)carbonyl)-2-(methoxyimino)acetamide co-treated with mancozeb] results in increased expression of GPT protein] (PMID 37009748)
- Resveratrol inhibits the reaction [[Aflatoxin B1 co-treated with Ethanol] results in increased expression of GPT protein] (PMID 32894639)
- Resveratrol inhibits the reaction [Carbon Tetrachloride results in increased expression of GPT protein] (PMID 37009719)
- Resveratrol inhibits the reaction [chromium hexavalent ion results in increased activity of GPT protein] (PMID 35024197)
- Resveratrol inhibits the reaction [Diazinon results in increased expression of GPT protein] (PMID 35403302)
- Resveratrol inhibits the reaction [Methotrexate results in increased expression of GPT protein] (PMID 23424212)
- Resveratrol inhibits the reaction [Streptozocin results in increased expression of GPT protein] (PMID 26071184)
- [Resveratrol analog co-treated with bisphenol A] results in increased expression of GPX1 mRNA (PMID 34067838)
- Resveratrol inhibits the reaction [Streptozocin results in decreased expression of GPX1 mRNA] (PMID 24740756)
- Resveratrol analog inhibits the reaction [bisphenol A results in decreased expression of GPX2 mRNA] (PMID 34067838)
- [Resveratrol co-treated with Streptozocin] results in increased expression of GPX2 mRNA (PMID 25905778)
- Resveratrol inhibits the reaction [Morphine results in increased expression of GRIN1 protein] (PMID 22713680)
- Resveratrol inhibits the reaction [Morphine results in increased expression of GRIN2B protein] (PMID 22713680)
- 1H-(1,2,4)oxadiazolo(4,3-a)quinoxalin-1-one inhibits the reaction [Resveratrol results in increased activity of GSK3B protein] (PMID 19135050)
- Resveratrol inhibits the reaction [Excitatory Amino Acid Agonists affects the phosphorylation of GSK3B protein] (PMID 24675465)
- [Resveratrol results in increased activity of GSK3B protein] which results in increased phosphorylation of VASP protein (PMID 19135050)
- Resveratrol results in increased phosphorylation of and results in decreased activity of GSK3B protein (PMID 16860989)
- Resveratrol results in increased phosphorylation of and results in increased localization of and results in increased activity of GSK3B protein (PMID 19135050)
- [Niacinamide co-treated with Resveratrol] inhibits the reaction [[Ethanol co-treated with Aflatoxin B1] results in decreased expression of GSR protein] (PMID 32894639)
- Resveratrol inhibits the reaction [1,2-Dimethylhydrazine results in decreased activity of GSR protein] (PMID 19523937)
- Resveratrol inhibits the reaction [[Ethanol co-treated with Aflatoxin B1] results in decreased expression of GSR protein] (PMID 32894639)
- Resveratrol inhibits the reaction [Fenitrothion results in decreased expression of GSR protein] (PMID 34968465)
- Resveratrol inhibits the reaction [[Niacinamide co-treated with Streptozocin] results in decreased activity of GSR protein] (PMID 20307516)
- Resveratrol inhibits the reaction [[Streptozocin co-treated with Niacinamide] results in decreased activity of GSR protein] (PMID 21439372)
- [Resveratrol co-treated with Streptozocin] results in increased expression of GSTA5 mRNA (PMID 25905778)
- Resveratrol inhibits the reaction [[Streptozocin co-treated with Niacinamide] results in decreased expression of GSTM3 mRNA] (PMID 21439372)
- [Niacinamide co-treated with Resveratrol] inhibits the reaction [[Ethanol co-treated with Aflatoxin B1] results in increased expression of GSTP1 protein] (PMID 32894639)
- Resveratrol inhibits the reaction [[Ethanol co-treated with Aflatoxin B1] results in increased expression of GSTP1 protein] (PMID 32894639)
- Resveratrol inhibits the reaction [[Streptozocin co-treated with Niacinamide] affects the activity of GYS2 protein] (PMID 19059388)
- [Resveratrol co-treated with Streptozocin] results in increased expression of H19 mRNA (PMID 25905778)
- [Resveratrol co-treated with Streptozocin] results in decreased expression of HAO2 mRNA (PMID 25905778)
- [Resveratrol co-treated with Streptozocin] results in increased expression of HCK mRNA (PMID 25905778)
- Resveratrol inhibits the reaction [Reactive Oxygen Species results in increased expression of HGF mRNA] (PMID 15672869)
- [Resveratrol co-treated with plastochromanol 8] results in decreased expression of HIF1A protein (PMID 22050707)
- Resveratrol inhibits the reaction [Glucose results in increased expression of HIF1A mRNA] (PMID 26891083)
- Resveratrol inhibits the reaction [Glucose results in increased expression of HIF1A protein] (PMID 26891083)
- Resveratrol inhibits the reaction [[Oxygen deficiency co-treated with Glucose deficiency co-treated with Oxygen] results in increased expression of HIF1A mRNA] (PMID 23421680)
- Resveratrol inhibits the reaction [[Oxygen deficiency co-treated with Glucose deficiency co-treated with Oxygen] results in increased expression of HIF1A protein] (PMID 23421680)
- Resveratrol inhibits the reaction [Oxygen deficiency results in increased expression of HIF1A mRNA] (PMID 21914476)
- SIRT1 protein affects the reaction [Resveratrol inhibits the reaction [Glucose results in increased expression of HIF1A protein]] (PMID 26891083)
- Resveratrol inhibits the reaction [bisphenol A results in increased expression of HMGCR protein] (PMID 37570835)
- Resveratrol inhibits the reaction [Simvastatin results in increased expression of HMGCR mRNA] (PMID 21907337)
- Resveratrol inhibits the reaction [Simvastatin results in increased expression of HMGCR protein] (PMID 21907337)
- Resveratrol promotes the reaction [Simvastatin results in decreased activity of HMGCR protein] (PMID 21907337)
- Resveratrol results in decreased expression of and results in decreased activity of HMGCR protein (PMID 21907337)
- 2-(4-morpholinyl)-8-phenyl-4H-1-benzopyran-4-one inhibits the reaction [Resveratrol results in increased expression of HMOX1 protein] (PMID 15882976, 20486211)
- 3-(4-methylphenylsulfonyl)-2-propenenitrile inhibits the reaction [Resveratrol results in increased expression of HMOX1 mRNA] (PMID 15965080)
- Cycloheximide inhibits the reaction [Resveratrol results in increased expression of HMOX1 protein] (PMID 15965080)
- Dactinomycin inhibits the reaction [Resveratrol results in increased expression of HMOX1 mRNA] (PMID 15965080)
- [Dimethyl Sulfoxide co-treated with Resveratrol] inhibits the reaction [Lipopolysaccharides results in decreased expression of HMOX1 protein] (PMID 26497626)
- Fulvestrant inhibits the reaction [Resveratrol results in increased expression of HMOX1 protein] (PMID 21192278)
- HMOX1 protein promotes the reaction [Resveratrol results in decreased activity of MPO protein] (PMID 20117814)
- [Resveratrol analog co-treated with bisphenol A] results in increased expression of HMOX1 protein (PMID 34067838)
- Resveratrol inhibits the reaction [Arsenic Trioxide results in decreased expression of HMOX1 mRNA] (PMID 24327821)
- Resveratrol inhibits the reaction [chromium hexavalent ion results in decreased expression of HMOX1 mRNA] (PMID 35024197)
- Resveratrol inhibits the reaction [chromium hexavalent ion results in decreased expression of HMOX1 protein] (PMID 35024197)
- Resveratrol inhibits the reaction [Dibutyl Phthalate results in decreased expression of HMOX1 protein] (PMID 33254669)
- Resveratrol inhibits the reaction [[Lipopolysaccharides co-treated with Galactosamine] results in increased expression of HMOX1 mRNA] (PMID 19796704)
- Resveratrol inhibits the reaction [MIR136 promotes the reaction [Paraquat results in decreased expression of HMOX1 protein]] (PMID 35236239)
- Resveratrol inhibits the reaction [Paraquat results in decreased expression of HMOX1 protein] (PMID 35236239)
- Resveratrol inhibits the reaction [[Streptozocin co-treated with Niacinamide] results in decreased expression of HMOX1 protein] (PMID 21439372)
- Resveratrol inhibits the reaction [tert-Butylhydroperoxide results in increased expression of HMOX1 mRNA] (PMID 18812229)
- Resveratrol promotes the reaction [Diethylhexyl Phthalate results in increased expression of HMOX1 mRNA] (PMID 26361869)
- Resveratrol results in increased expression of and results in increased activity of HMOX1 protein (PMID 19356108)
- SB 203580 inhibits the reaction [Resveratrol results in increased expression of HMOX1 protein] (PMID 21192278)
- Tosylphenylalanyl Chloromethyl Ketone inhibits the reaction [Resveratrol results in increased expression of HMOX1 mRNA] (PMID 15965080)
- U 0126 inhibits the reaction [Resveratrol results in increased expression of HMOX1 protein] (PMID 15882976)
- Wortmannin inhibits the reaction [Resveratrol results in increased expression of HMOX1 protein] (PMID 20117814)
- [zinc protoporphyrin results in decreased activity of HMOX1 protein] inhibits the reaction [Resveratrol results in increased abundance of Glutathione] (PMID 23691207)
